Dnmt3a (MGI:MGI:1261827)
GO-CAM causal activity model. Organism: Mus musculus.

Annotated activities:
- Dnmt3a has DNA (cytosine-5-)-methyltransferase activity; input Pou5f1 [PMID 17938196]
- Dnmt3a has DNA (cytosine-5-)-methyltransferase activity [PMID 11399089, PMID 27841881]
- Dnmt3a has DNA binding [PMID 11399089]
- Dnmt3a has chromatin binding; input Mt1 [PMID 16322236]
- Dnmt3a has lncRNA binding; input Dubr [PMID 25686699]
- Dnmt3a acts causally upstream of or within spermatogenesis [PMID 11934864]
- Dnmt3a acts causally upstream of or within DNA methylation-dependent constitutive heterochromatin formation (input Mt1) [PMID 16322236]
- Dnmt3a acts causally upstream of or within cellular response to amino acid stimulus (occurs in liver) [PMID 20548288]
- Dnmt3a acts causally upstream of or within negative regulation of transcription by RNA polymerase II (input Mt1) [PMID 16322236]
- Dnmt3a acts causally upstream of or within autosome genomic imprinting (part of oocyte development) [PMID 11934864]
- Dnmt3a acts causally upstream of or within heterochromatin formation [PMID 22516971]
- Dnmt3a acts causally upstream of or within epigenetic programming of gene expression [PMID 20385583]
- Dnmt3a acts causally upstream of or within DNA methylation-dependent constitutive heterochromatin formation (input Pou5f1) [PMID 17938196]
- Dnmt3a acts causally upstream of or within genomic imprinting [PMID 15215868]
- Dnmt3a acts causally upstream of or within DNA methylation-dependent constitutive heterochromatin formation (input Nanog) [PMID 17938196]
- Dnmt3a has protein binding; input Dnmt3l [PMID 11934864, PMID 17938196]
- Dnmt3a has protein binding; input Cenpc1 [PMID 22516971]
- Dnmt3a has protein binding; input Smarca4 [PMID 16322236]
- Dnmt3a has protein binding; input Mis18a [PMID 22516971]
Other statements:
- DNA (cytosine-5-)-methyltransferase activity
- Dnmt3a (located in XY body) [PMID 20577743]
- Dnmt3a (located in chromosome, centromeric region) [PMID 22516971]
- Dnmt3a (located in cytoplasm (part of oocyte; part of ovary)) [PMID 15739230]
- Dnmt3a (located in cytoplasm (part of spermatogonium; part of germ cell of testis)) [PMID 15739230]
- Dnmt3a (located in heterochromatin) [PMID 16322236]
- Dnmt3a (located in nucleus) [PMID 20577743]